ZNF107
Organism: Homo sapiens
Identifier: Q9UII5
Protein name: Zinc finger protein 107

Regulation collected from pathway and interaction resources:
- HIPK3 (Homeodomain-interacting protein kinase 3) acts on ZNF107 [HPRD, PhosphoPoint, SPIKE; PMID 15231748]
- Transcription factors without a cited paper, each regulates transcription of ZNF107: STAT1 [KEGG, PAZAR, DoRothEA confidence A]
- Binding partners, no direction known: SMAD7 [HPRD, SPIKE; PMID 15231748]

Intercellular roles and location: intracellular